Lanthanum
organism not stated, Comparative Toxicogenomics Database, MeSH D007811

Lanthanum results in increased activity of protein:
- TRPC5 (PMID 22031853)

Lanthanum results in decreased activity of protein:
- TRPC6 (PMID 22031853)

Effects on cell and tissue processes:
- Lanthanum inhibits the reaction [Digoxin promotes the reaction [TAC1 protein results in increased histamine secretion mediated by immunoglobulin]], in Peritoneum, Mast Cells, Cells, Cultured (PMID 7682972)
- Lanthanum inhibits the reaction [Ouabain promotes the reaction [TAC1 protein results in increased histamine secretion mediated by immunoglobulin]], in Peritoneum, Mast Cells, Cells, Cultured (PMID 7682972)
